# SMARCB1 (SWI/SNF related BAF chromatin remodeling complex subunit B1)

Organism: Homo sapiens
Source: OmniPath curated transcription factor targets

Targets, with the resources that list them (205):
- ABL1: ENCODE-proximal
- ACTB: ENCODE-proximal
- ACTG1: ENCODE-proximal
- AHNAK: ENCODE-proximal
- ALDH3B1: ENCODE-proximal
- ALDOA: ENCODE-proximal
- ALDOC (aldolase, fructose-bisphosphate C): ENCODE-distal
- ANKRD30BL (ankyrin repeat domain 30B like): ENCODE-proximal
- ANXA2: ENCODE-proximal
- BCR: ENCODE-proximal
- BHLHE40: ENCODE-proximal
- BRCA1: ENCODE-distal
- C12orf57: ENCODE-proximal
- C1R: ENCODE-distal
- CA5A: ENCODE-distal
- CBX3 (chromobox 3): ENCODE-proximal
- CBX5: ENCODE-proximal
- CCDC116: ENCODE-proximal
- CD4: ENCODE-distal
- CD44: CollecTRI, TRRUST; PMID 14604992
- CD53: ENCODE-distal
- CD7: ENCODE-distal
- CDC45: ENCODE-proximal
- CDKN2A: CollecTRI, TRRUST; PMID 14604992
- CEP95: ENCODE-proximal
- CIRBP: ENCODE-proximal
- CIRBP-AS1: ENCODE-proximal
- CLIC1: ENCODE-proximal
- COMT: ENCODE-proximal
- CPN2: ENCODE-distal
- CRKL: ENCODE-proximal
- CTCFL: ENCODE-distal
- DANCR: ENCODE-proximal
- DCTN5: ENCODE-proximal
- DDAH2 (DDAH family member 2, ADMA-independent): ENCODE-proximal
- DDIT4: ENCODE-proximal
- DDX5 (DEAD-box helicase 5): ENCODE-proximal
- DGCR8: ENCODE-proximal
- DLK1: ENCODE-distal
- DNAJB4: ENCODE-proximal
- DYNC1H1: ENCODE-distal
- EBI3: ENCODE-distal
- EDN1 (endothelin 1): ENCODE-distal
- EEF1A1: ENCODE-proximal
- EIF4A2: ENCODE-proximal
- ELF3: ENCODE-proximal
- ELOVL2: ENCODE-distal
- ERBB3: ENCODE-distal
- ETFB: ENCODE-distal
- FABP3: ENCODE-distal
- FAM78A: ENCODE-proximal
- FKBP2: ENCODE-proximal
- FLOT1: ENCODE-proximal
- FNBP1: ENCODE-distal
- FTH1: ENCODE-proximal
- FXYD3: ENCODE-distal
- FZR1: ENCODE-proximal
- GAPDH: ENCODE-distal, ENCODE-proximal
- GCHFR: ENCODE-proximal
- GOLPH3 (golgi phosphoprotein 3): ENCODE-proximal
- GP1BB: ENCODE-proximal
- GPR132: ENCODE-distal
- GPR162: ENCODE-distal
- H1-2: ENCODE-proximal
- H1-4: ENCODE-proximal
- H2AC12: ENCODE-proximal
- H2AC14 (H2A clustered histone 14): ENCODE-proximal
- H2AC17: ENCODE-proximal
- H2AC20: ENCODE-proximal
- H2AC21: ENCODE-proximal
- H2AC6: ENCODE-proximal
- H2AC7 (H2A clustered histone 7): ENCODE-proximal
- H2AC8: ENCODE-proximal
- H2BC11: ENCODE-proximal
- H2BC12: ENCODE-proximal
- H2BC13: ENCODE-proximal
- H2BC14: ENCODE-proximal
- H2BC15: ENCODE-proximal
- H2BC17: ENCODE-proximal
- H2BC21: ENCODE-proximal
- H2BC5 (H2B clustered histone 5): ENCODE-proximal
- H2BC6: ENCODE-proximal
- H3-3B: ENCODE-proximal
- H3C3 (H3 clustered histone 3): ENCODE-proximal
- H4C9: ENCODE-proximal
- HCFC1R1 (host cell factor C1 regulator 1): ENCODE-proximal
- HEPACAM: ENCODE-distal
- HIRA: ENCODE-proximal
- HLF: ENCODE-distal
- HNRNPA1: ENCODE-proximal
- HNRNPA2B1: ENCODE-proximal
- HNRNPR: ENCODE-distal
- HOXC10: ENCODE-proximal
- HSP90AB1: ENCODE-proximal
- HSPA1B (heat shock protein family A (Hsp70) member 1B): ENCODE-proximal
- HSPA5: ENCODE-proximal
- HVCN1: ENCODE-distal
- ID1: ENCODE-proximal
- IER2: ENCODE-proximal
- IER3: ENCODE-proximal
- ISM2: ENCODE-distal
- ITGB1BP1: ENCODE-distal
- JUNB: ENCODE-proximal
- KMT2E (lysine methyltransferase 2E (inactive)): ENCODE-proximal
- KRTDAP: ENCODE-distal
- LAMA5: ENCODE-proximal
- LMNA: ENCODE-proximal
- LRPPRC: ENCODE-distal
- LSR: ENCODE-distal
- LY86: ENCODE-distal
- MAFK: ENCODE-proximal
- MAPK1: ENCODE-proximal
- MAT2A: ENCODE-proximal
- MEIOB: ENCODE-distal
- MFSD12: ENCODE-proximal
- MGAT1: ENCODE-distal
- MIDN: ENCODE-proximal
- MRPL40: ENCODE-proximal
- MRPS18B: ENCODE-proximal
- MYO16: ENCODE-distal
- NALF1: ENCODE-proximal
- NBPF1: ENCODE-proximal
- NDRG1: ENCODE-proximal
- NIBAN2: ENCODE-proximal
- NOP53: ENCODE-distal
- NOTUM: ENCODE-distal
- NR4A1: ENCODE-proximal
- NTRK1 (neurotrophic receptor tyrosine kinase 1): ENCODE-distal
- NUDT1: ENCODE-distal
- NUP214: ENCODE-proximal
- NUSAP1: ENCODE-distal
- PALB2: ENCODE-proximal
- PDE4DIP: ENCODE-proximal
- PHF19: ENCODE-proximal
- PHPT1: ENCODE-proximal
- PI4KA: ENCODE-proximal
- POLG2: ENCODE-proximal
- PPIL2: ENCODE-proximal
- PPP1R10: ENCODE-proximal
- PPP1R14B: ENCODE-proximal
- PRAME: ENCODE-proximal
- PRDX2: ENCODE-proximal
- PTK6: ENCODE-proximal
- PTPN6: ENCODE-proximal
- PTPN7: ENCODE-distal
- RAB26: ENCODE-proximal
- RAB36: ENCODE-proximal
- RANBP1: ENCODE-proximal
- RCC1: ENCODE-proximal
- RIPOR3: ENCODE-distal
- RPL37: ENCODE-proximal
- RPS12: ENCODE-proximal
- RPSA: ENCODE-proximal
- RSPH14: ENCODE-proximal
- S100A6 (S100 calcium binding protein A6): ENCODE-proximal
- SBSN: ENCODE-distal
- SCN8A: ENCODE-distal
- SDE2: ENCODE-distal
- SDF2L1 (stromal cell derived factor 2 like 1): ENCODE-proximal
- SEMA4A: ENCODE-distal
- SIK1: ENCODE-proximal
- SLC2A5: ENCODE-distal
- SLC35B2: ENCODE-proximal
- SLC39A5: ENCODE-distal
- SLC3A2: ENCODE-proximal
- SLC4A8 (solute carrier family 4 member 8): ENCODE-distal
- SLC50A1: ENCODE-proximal
- SNAP29: ENCODE-proximal
- SNHG12: ENCODE-proximal
- SORT1: ENCODE-distal
- SRSF7: ENCODE-proximal
- STX10: ENCODE-proximal
- STX5: ENCODE-proximal
- SULT2A1: ENCODE-distal
- TAF12: ENCODE-proximal
- TEKTIP1 (tektin bundle interacting protein 1): ENCODE-proximal
- THAP7: ENCODE-proximal
- THOC6: ENCODE-proximal
- TMEM255B: ENCODE-distal
- TNFRSF12A: ENCODE-proximal
- TPM4: ENCODE-proximal
- TRAF7: ENCODE-proximal
- TRMT2A: ENCODE-proximal
- TSPOAP1: ENCODE-proximal
- TUBA1C: ENCODE-proximal
- TUBB4B: ENCODE-proximal
- TUBGCP2: ENCODE-distal
- TXNRD2: ENCODE-proximal
- UBAC1: ENCODE-distal
- UBASH3A: ENCODE-distal
- UBC: ENCODE-proximal
- UBE2L3: ENCODE-proximal
- UNK: ENCODE-proximal
- USP20: ENCODE-distal
- WDR74: ENCODE-proximal
- YDJC: ENCODE-proximal
- ZBTB35: ENCODE-proximal
- ZBTB37: ENCODE-proximal
- ZC3H12A: ENCODE-proximal
- ZFP36: ENCODE-proximal
- ZNF280A (zinc finger protein 280A): ENCODE-proximal
- ZNF280B: ENCODE-proximal
- ZNF595 (zinc finger protein 595): ENCODE-proximal
- ZNF718: ENCODE-proximal
- ZNFX1: ENCODE-proximal
